Text mining of the figure suggests these Homo sapiens genes: SMAD3, SMAD2, SMAD4, CDR3

Caption: TGF-β canonical intracellular pathways and single-domain vNAR T1 coupled to TGF-β1. In the canonical pathway, TGF-β1 employs two serine/threonine kinase receptors to trigger messenger proteins (SMADs), followed by the activation of TGF-β target genes, which is essential to the onset and progression of GBM. As depicted in the example, TGF-β1 (green) is neutralized by recognition of vNAR T1 (blue) from [172], further hampering TGF-β1 binding to TβI/TβRII receptors. The amino acid sequence of vNAR T1 that recognizes the human TGF-β1 cytokine is depicted in red
Paper: vNARs as Neutralizing Intracellular Therapeutic Agents: Glioblastoma as a Target. Alejandro Manzanares-Guzmán, et al. Antibodies (Basel). 2024 Mar;13(1). PMC10967338, F7
Pathway figure: TGFB canonical intracellular pathways and single-domain vNAR T1 coupled to TGFB1
